Guard cell, leaf
Arabidopsis thaliana, GreenCells

Tissue: leaf

Markers from single-cell data (lncRNA) (17):
- STRG.2890
- STRG.21711
- STRG.20123
- STRG.17670
- AT1G29357 (ncRNA)
- ATHA_LNC000204
- STRG.6890
- STRG.13025
- STRG.10384
- STRG.14766
- AT2G26355 (ncRNA)
- STRG.13682
- AT1G25098 (ncRNA)
- STRG.8298
- STRG.5095
- ATHA_LNC000689
- STRG.7041
